A compound

## Properties
* Formula: C26H41NO7
* Exact mass: 479.2883
* Mol weight: 479.61

## Classification
* Phytochemical compounds > Alkaloids > Alkaloids derived by amination reactions > Terpenoid alkaloids

The compound described above: Delcorine
KEGG compound C08675

## Cross-references
* CAS: 52358-55-1
* PubChem: 10868
* ChEBI: 4380
* KNApSAcK: C00001631
* NIKKAJI: J490.201G
